Drug group: Thiazide related diuretic
KEGG drug group DG02992

[Class]
Cardiovascular agent
DG03231  Antihypertensive
DG01690  Sulfonamide diuretic

[Members]
D00461  Quinethazone (JAN/INN)
D02460  Clopamide (USAN/INN)
D00272  Chlorthalidone (USP); Chlortalidone (JAN/INN)  <US>
D01877  Mefruside (JP19/USAN/INN)  <JP>
D01822  Clofenamide (JAN/INN)
D00431  Metolazone (JAN/USP/INN)  <US>
D01605  Meticrane (JP19/INN)
D06341  Xipamide (USAN)
Indapamide
D00345  Indapamide (JP19/USP)  <JP/US>
D06401  Indapamide hydrate
D01436  Clorexolone (JAN/USAN/INN)
Fenquizone
D04161  Fenquizone (USAN/INN)
D07955  Fenquizone potassium salt
D01895  Tripamide (JAN/USAN/INN)
